Chlorophyll biosynthesis (light-independent) in Trichodesmium erythraeum (strain IMS101)

Class: Porphyrin-containing compound metabolism

Member: Magnesium-protoporphyrin IX monomethyl ester [oxidative] cyclase, gene acsF (Tery_0728), UniProt Q118B4, EC 1.14.13.81
  Mg-protoporphyrin IX 13-monomethyl ester + 3 NADPH + 3 O2 + 2 H(+) = 3,8-divinyl protochlorophyllide a + 3 NADP(+) + 5 H2O [RHEA:33235]
  Cofactors: Fe cation
  Evidence for the pathway: by sequence model
Member: Light-independent protochlorophyllide reductase subunit B, gene chlB (Tery_3812), UniProt Q10Y17, EC 1.3.7.7
  chlorophyllide a + oxidized 2[4Fe-4S]-[ferredoxin] + 2 ADP + 2 phosphate = protochlorophyllide a + reduced 2[4Fe-4S]-[ferredoxin] + 2 ATP + 2 H2O [RHEA:28202]
  Cofactors: [4Fe-4S] cluster
  Evidence for the pathway: by sequence model
Member: Light-independent protochlorophyllide reductase iron-sulfur ATP-binding protein, gene chlL (Tery_1532), UniProt Q115L1, EC 1.3.7.7
  chlorophyllide a + oxidized 2[4Fe-4S]-[ferredoxin] + 2 ADP + 2 phosphate = protochlorophyllide a + reduced 2[4Fe-4S]-[ferredoxin] + 2 ATP + 2 H2O [RHEA:28202]
  Cofactors: [4Fe-4S] cluster
  Function: Component of the dark-operative protochlorophyllide reductase (DPOR) that uses Mg-ATP and reduced ferredoxin to reduce ring D of protochlorophyllide (Pchlide) to form chlorophyllide a (Chlide). This reaction is light-independent. The L component serves as a unique electron donor to the NB-component of the complex, and binds Mg-ATP.
  Evidence for the pathway: by sequence model
Member: Light-independent protochlorophyllide reductase subunit N, gene chlN (Tery_1530), UniProt Q115L3, EC 1.3.7.7
  chlorophyllide a + oxidized 2[4Fe-4S]-[ferredoxin] + 2 ADP + 2 phosphate = protochlorophyllide a + reduced 2[4Fe-4S]-[ferredoxin] + 2 ATP + 2 H2O [RHEA:28202]
  Cofactors: [4Fe-4S] cluster
  Function: Component of the dark-operative protochlorophyllide reductase (DPOR) that uses Mg-ATP and reduced ferredoxin to reduce ring D of protochlorophyllide (Pchlide) to form chlorophyllide a (Chlide). This reaction is light-independent. The NB-protein (ChlN-ChlB) is the catalytic component of the complex.
  Evidence for the pathway: by sequence model
